Reaction: O2 + Decanoyl-CoA <-> H2O2 + trans-Dec-2-enoyl-CoA (SABIO-RK)
MetaNetX Reaction: MNXR151473
Rhea Reaction: 40179 40181 40182 40180

Candida tropicalis: acyl-CoA oxidase (EC 1.3.3.6), POX4 (P06598), POX5 (P08790), POX2 (P11356). Source: Acyl-CoA oxidase from Candida tropicalis (PMID 518611).
  O2 + Decanoyl-CoA => trans-Dec-2-enoyl-CoA + H2O2; cofactor FAD; rate law Michaelis-Menten; pH 7.4, 30 °C; Km(Decanoyl-CoA) 2.4e-05 M, concentration(FAD) 1e-05 M, concentration(unknown compound) 0.00125 to 0.0125 mg/ml, Vmax 0.000925 mol s^-1 g^-1
Rattus norvegicus: acyl-CoA oxidase (EC 1.3.3.6), Acox3 (Q63448). Source: Purification and Properties of Acyl-CoA Oxidase from Rat Liver (PMID 7400120).
  O2 + Decanoyl-CoA => H2O2 + trans-Dec-2-enoyl-CoA; tissue liver; 30 °C; Km(Decanoyl-CoA) 2e-05 M, concentration(Decanoyl-CoA) 0 to 5e-05 M, Vmax 5.217e-05 katal g^-1